TG4-155
Rattus norvegicus, Comparative Toxicogenomics Database, MeSH C579255

Effects on cell and tissue processes:
- TG4-155 inhibits the reaction [butaprost results in increased cell death], in Microglia, Cells, Cultured (PMID 25715797)
- TG4-155 inhibits the reaction [[Lipopolysaccharides co-treated with IL13 protein] results in increased cell death], in Microglia, Cells, Cultured (PMID 25715797)
